Pathway figure: Biophysics Role and Biomimetic Culture Systems of ECM Stiffness in Cancer EMT
Paper: Biophysics Role and Biomimetic Culture Systems of ECM Stiffness in Cancer EMT. Hao Tian, et al. Glob Chall. 2022 Jun;6(6):2100094. PMC9189138, F2
Candidate Homo sapiens genes, from OCR of the figure and alias matching: TGFB1, RHO, CDH2, DDR2, EGFR, CXCR4, SRF, LYN, EPHA2, SOX4

Caption: The mechanical transduction pathway network plays a role in stiffness‐mediated EMT by regulating target genes. The TGFβ family activates downstream pathways through the TβR to promote EMT. Through mechanical transduction pathways, ECM stiffness activates different downstream molecules and then regulates the activation of EMT‐TF, which controls the downstream gene transcription such as upregulating mesenchymal markers, elevating cell membrane receptor expression, and downregulating epithelial markers. The dotted line indicates that there is a relationship in upregulation, but the direct action needs further confirmation.
